Curated chemical-gene interactions, Comparative Toxicogenomics Database
Organism: Homo sapiens

Interactions in context:
- the compound inhibits the reaction [Tetrachlorodibenzodioxin binds to and results in increased activity of AHR protein] (PMID 14729655)
- the compound inhibits the reaction [Tetrachlorodibenzodioxin results in increased expression of CYP1A1 mRNA] (PMID 14729655)
- the compound inhibits the reaction [Tetrachlorodibenzodioxin results in increased expression of CYP1A2 mRNA] (PMID 14729655)
- the compound inhibits the reaction [Tetrachlorodibenzodioxin results in increased expression of CYP1B1 mRNA] (PMID 14729655)
- Mefenamic Acid inhibits the reaction [SULT1A1 protein results in increased sulfation of the compound] (PMID 11181495)

Effects on cell and tissue processes:
- [Cadmium affects cellular metabolic process] which affects the abundance of the compound, in Granulosa Cells, Cell Line, Tumor (PMID 38290317)

Compound: salicylamide (MeSH C031060)
